# VWF signalling
Organism: Mus musculus
Source: CellChatDB v2

Ligand -> receptor pairs (+ joins subunits):
Vwf -> Itgav+Itgb3 (ecm-receptor; KEGG: mmu04512)
Vwf -> Itga2b+Itgb3 (ecm-receptor; KEGG: mmu04512)
Vwf -> Gp1ba+Gp1bb+Gp5+Gp9 (ecm-receptor; KEGG: mmu04512)

Ligand-side genes: Vwf (von Willebrand factor)
Receptor genes: Gp1ba (Platelet glycoprotein Ib alpha chain); Gp1bb (Platelet glycoprotein Ib beta chain); Gp5 (Platelet glycoprotein V); Gp9 (Platelet glycoprotein IX); Itga2b (Integrin alpha-IIb); Itgav (Integrin alpha-V); Itgb3 (Integrin beta-3)